Relations of Homo sapiens PRKCG in Comparative Toxicogenomics Database, through Pathway Commons
Gene-to-gene relations here were derived automatically, often by joining two papers through a shared chemical. They need not mean that one gene acts on the other.

PRKCG controls expression of IL12B [PMID 28673093]; TNFAIP3 [PMID 28673093].
PRKCG is affected by (S)-naringenin [PMID 25866363]; 4,4'-sulfonyldiphenol [PMID 31601247]; Copper [PMID 30911355]; FR900359 [PMID 37730182]; Lithium [PMID 20398063]; Mezerein [PMID 8892972]; N(alpha)-methyl-L-tryptophan [PMID 31054353]; aflatoxin B1 [PMID 27153756]; benzo[a]pyrene [PMID 27901495]; bis(2-ethylhexyl) phthalate [PMID 31163220]; bryostatin 1 [PMID 8892972]; chelator [PMID 30911355]; ethylparaben [PMID 37690743]; hydrogen peroxide [PMID 21179406]; pesticide [PMID 28396702]; phorbol 13-acetate 12-myristate [PMID 14975926, 15707588, 15949478, 19447859, 25866363]; pioglitazone [PMID 32589349]; sirolimus [PMID 20398063]; sodium arsenite [PMID 25879800, 34032870]; thiram [PMID 15998240]; triclosan [PMID 30510588]; valproic acid [PMID 29154799, 29501571].